UDP-N-acetyl-alpha-D-glucosamine biosynthesis in Yersinia pseudotuberculosis serotype O:1b (strain IP 31758)

Class: Nucleotide-sugar biosynthesis

Sub-pathway: N-acetyl-alpha-D-glucosamine 1-phosphate from alpha-D-glucosamine 6-phosphate (route II)
Step 2 of 2: Bifunctional protein GlmU, gene glmU (YpsIP31758_4174), UniProt A7FPD8, EC 2.7.7.23, 2.3.1.157
  alpha-D-glucosamine 1-phosphate + acetyl-CoA = N-acetyl-alpha-D-glucosamine 1-phosphate + CoA + H(+) [RHEA:13725]
  N-acetyl-alpha-D-glucosamine 1-phosphate + UTP + H(+) = UDP-N-acetyl-alpha-D-glucosamine + diphosphate [RHEA:13509]
  Cofactors: Mg(2+)
  Location: Cytoplasm
  Evidence for the pathway: by sequence model

Sub-pathway: UDP-N-acetyl-alpha-D-glucosamine from N-acetyl-alpha-D-glucosamine 1-phosphate
Step 1 of 1: Bifunctional protein GlmU, gene glmU (YpsIP31758_4174), UniProt A7FPD8, EC 2.7.7.23, 2.3.1.157
  alpha-D-glucosamine 1-phosphate + acetyl-CoA = N-acetyl-alpha-D-glucosamine 1-phosphate + CoA + H(+) [RHEA:13725]
  N-acetyl-alpha-D-glucosamine 1-phosphate + UTP + H(+) = UDP-N-acetyl-alpha-D-glucosamine + diphosphate [RHEA:13509]
  Cofactors: Mg(2+)
  Location: Cytoplasm
  Evidence for the pathway: by sequence model
